Pathway figure: The mechanism of KZ in NSCLC cells
Paper: A Novel Flavonoid Kushenol Z from Sophora flavescens Mediates mTOR Pathway by Inhibiting Phosphodiesterase and Akt Activity to Induce Apoptosis in Non-Small-Cell Lung Cancer Cells. Hao Chen, et al. Molecules. 2019 Dec;24(24):4425. PMC6943755, F7
Automatic matches of the figure's words to Homo sapiens gene names (unchecked): AKT1, AKT2, AKT3, PRKAR1A, PRKAR1B, PRKAR2A, PRKAR2B, PRKACA, PRKACB, PRKACG, RPS6KB1, IFIT3, TNFRSF1A, ARHGEF5, SQSTM1, STIP1, H3P7, DDIT3

Caption: The mechanism of KZ in NSCLC cells. KZ inhibited cAMP-PDE that resulted in the accumulation of cAMP leading to an increased PKA activity. Additionally, KZ inhibited Akt activity leading to a reduction in the inhibition of PRAS40, and thus impedes proliferation leading to mitochondria and endoplasmic-reticulum apoptosis.
